Pathway figure: Proposed pathological roles of ligand competition
Paper: Receptor binding competition: a paradigm for regulating TGF-β family action. Erik Martinez-Hackert, et al. Cytokine Growth Factor Rev. ;57:39-54. PMC7897244, F6
Candidate Homo sapiens genes, from OCR of the figure and alias matching: SMAD5, SMAD1, SMAD2, SMAD3, PAH

Caption: A. Fibrodysplasia Ossificans Progressiva (FOP). In wild-type cells, activin A antagonizes BMP signaling by forming an inhibitory, non-signaling complex with ALK2 and type II receptors. In FOP, disease-causing ALK2 variants perceive activin A as an agonist that aberrantly activates the SMAD1/5/8 pathway, and, thus, induces osteogenic differentiation of fibroadipogenic progenitors to form ectopic bone. B. Wasting Syndrome/Cachexia. BMP signaling is vital for muscle and adipose tissue formation and maintenance. Elevated activin/GDF levels in patients with pancreatic cancers may antagonize BMP-SMAD1/5/8 activity in these tissues, contributing to cancer cachexia. C. Pulmonary Arterial Hypertension (PAH). Deficient BMP-SMAD1/5/8 and increased activin-SMAD2/3 signaling may contribute to endothelial arterial cell proliferation in PAH patients, and, thus, to the narrowing of pulmonary arteries. Increased activin/GDF-11 levels could promote PAH by shifting the balance from SMAD1/5/8 to SMAD2/3 signaling. D. Multiple Myeloma (MM). BMP signaling helps maintain MM cells in a slow-proliferating state. Activin A expression is induced in the bone marrow of MM patients and may contribute to tumor cell expansion by antagonizing BMP activity. Also, activin A may alter bone homeostasis and contribute to MM bone disease by suppressing osteoblastic bone formation and inducing osteoclastic bone destruction.
